An enzyme

[Reaction]
- Release of signal peptides from bacterial membrane prolipoproteins including murein prolipoprotein. Hydrolyses -Xaa-Yaa-Zaa!(S,diacylglyceryl)Cys-, in which Xaa is hydrophobic (preferably Leu), and Yaa (Ala or Ser) and Zaa (Gly or Ala) have small, neutral sidechains

Name of this enzyme: signal peptidase II
EC 3.4.23.36
Class: Hydrolases > Acting on peptide bonds (peptidases) > Aspartic endopeptidases
Also called: premurein-leader peptidase; prolipoprotein signal peptidase; leader peptidase II; premurein leader proteinase

[Comment]
- An 18-kDa enzyme present in bacterial inner membranes. Inhibited by pepstatin and the antibiotic globomycin. Type example of peptidase family A8.

[Orthologs]
- signal peptidase II (lspA, K03101): E. coli lspA

[History]
- EC 3.4.23.36 created 1984 as EC 3.4.99.35, transferred 1995 to EC 3.4.23.36

[References]
- Dev IK and Ray PH. Signal peptidases and signal peptide hydrolases. J Bioenerg Biomembr 22:271-90 (1990) PMID:2202720
- Zhao XJ and Wu HC. Nucleotide sequence of the Staphylococcus aureus signal peptidase II (lsp) gene. FEBS Lett 299:80-4 (1992) PMID:1544479
- Sankaran K and Wu HC. Bacterial prolipoprotein signal peptidase. Methods Enzymol 248:169-80 (1995) PMID:7674920
